7,8-dihydroneopterin triphosphate biosynthesis in Mycobacteroides abscessus (strain ATCC 19977 / DSM 44196 / CCUG 20993 / CIP 104536 / JCM 13569 / NCTC 13031 / TMC 1543 / L948) (Mycobacterium abscessus)

Class: Cofactor biosynthesis

Sub-pathway: 7,8-dihydroneopterin triphosphate from GTP
Step 1 of 1: GTP cyclohydrolase 1, gene folE (MAB_0534), UniProt B1MGU9, EC 3.5.4.16
  GTP + H2O = 7,8-dihydroneopterin 3'-triphosphate + formate + H(+) [RHEA:17473]
  Evidence for the pathway: by sequence model
